TRIM5 (Homo sapiens): relations recorded in Comparative Toxicogenomics Database
This database curates links between chemicals and genes. Its gene-to-gene pairs are inferred by rule, often only because both genes are linked to the same chemical, so the cited papers may not show a direct effect.

TRIM5 has its expression controlled by NOG [PMID 27188386]; TP53 [PMID 19946333].
TRIM5 has its state changed by AQP7 [PMID 11972053, 32406909]; AQP9 [PMID 11972053, 19341753, 32406909]; AS3MT [PMID 28537708, 32406909]; CTSL [PMID 23968587, 32406909]; GSTO1 [PMID 16930657, 32406909]; PNP [PMID 12928150, 19248796, 32406909]; SLCO1B1 [PMID 16479312, 32406909].
TRIM5 is affected by (-)-epigallocatechin 3-gallate [PMID 22079256]; 17beta-estradiol [PMID 31614463]; 17beta-hydroxy-5alpha-androstan-3-one [PMID 29581250]; Resveratrol [PMID 23557933]; S-(1,2-dichlorovinyl)-L-cysteine [PMID 35811015]; acrolein [PMID 32699268]; all-trans-retinoic acid [PMID 33167477]; alpha-pinene [PMID 32699268]; arsenite(3-) [PMID 32406909]; bisphenol A [PMID 31601247]; cobalt dichloride [PMID 19320972]; cyclosporin A [PMID 25562108]; cytarabine [PMID 21198554]; diethylstilbestrol [PMID 36621641]; dorsomorphin [PMID 27188386]; lipopolysaccharide [PMID 35811015]; mercury dichloride [PMID 27188386]; ozone [PMID 32699268]; paracetamol [PMID 21420995, 22230336]; phenylmercury acetate [PMID 26272509, 27188386]; potassium chromate [PMID 22079256]; silicon dioxide [PMID 25351596]; sodium arsenite [PMID 28595984, 34032870, 37682722]; succimer [PMID 26378955]; sulforaphane [PMID 31838189].
TRIM5 is affected by sunitinib [PMID 31533062]; valproic acid [PMID 23179753, 25979313]; volatile organic compound [PMID 32699268].
TRIM5 is in a complex with G3BP1.